Text mining of the figure suggests these Homo sapiens genes: MSRA, BHMT, HLA-DRB1, GNMT, CBS

Caption: Key components in the regulation of methionine metabolism. In vivo, both free and protein bound methionine can be oxidized by reactive oxygen and nitrogen species. msrA and msrB can reverse the methionine oxidation to replenish the methionine pool. The vast majority of methionine is found in proteins. The most important role of methionine in intermediary metabolism is in one carbon transfer. Methionine is required for generation of SAM, the major biological methyl donor in vivo. In the transmethylation cycle, SAM is converted to SAH, primarily by GNMT in the liver. SAH is further hydrolyzed to form homocysteine, which can be remethylated to regenerate methionine by MS or BHMT. Homocysteine can also undergo an irreversible transsulfuration pathway to form cystathionine. This also occurs mainly in the liver and is catalyzed by the enzyme CBS. The abbreviations are: MS, methionine synthase; BHMT, betaine-homocysteine methyltransferase; GNMT, glycine N-methyltransferase; CBS, cystathionine –synthase; Ox, oxidizing species; SAM, S-adenosylmethionine; SAH, S-adenosylhomocysteine
Paper: Methionine sulfoxide reductase contributes to meeting dietary methionine requirements. Hang Zhao, et al. Arch Biochem Biophys. ;522(1):37-43. PMC3358449, Figure 1
Pathway figure: Key components in the regulation of methionine metabolism
